RHEA:63232: (2E)-octenoyl-CoA + NADH + H(+) = octanoyl-CoA + NAD(+)

Left side:
- (2E)-octenoyl-CoA [trans-oct-2-enoyl-CoA(4−)]: CHEBI:62242; formula C29H44N7O17P3S, charge -4; SMILES CCCCC/C=C/C(=O)SCCNC(=O)CCNC(=O)[C@H](O)C(C)(C)COP(=O)([O-])OP(=O)([O-])OC[C@H]1O[C@@H](n2cnc3c(N)ncnc32)[C@H](O)[C@@H]1OP(=O)([O-])[O-]
- NADH [NADH(2−)]: CHEBI:57945; formula C21H27N7O14P2, charge -2; SMILES NC(=O)C1=CN([C@@H]2O[C@H](COP(=O)([O-])OP(=O)([O-])OC[C@H]3O[C@@H](n4cnc5c(N)ncnc54)[C@H](O)[C@@H]3O)[C@@H](O)[C@H]2O)C=CC1
- H(+) [hydron]: CHEBI:15378; formula H, charge 1; SMILES [H+]
Right side:
- octanoyl-CoA [octanoyl-CoA(4−)]: CHEBI:57386; formula C29H46N7O17P3S, charge -4; SMILES CCCCCCCC(=O)SCCNC(=O)CCNC(=O)[C@H](O)C(C)(C)COP(=O)([O-])OP(=O)([O-])OC[C@H]1O[C@@H](n2cnc3c(N)ncnc32)[C@H](O)[C@@H]1OP(=O)([O-])[O-]
- NAD(+) [NAD(1−)]: CHEBI:57540; formula C21H26N7O14P2, charge -1; SMILES NC(=O)c1ccc[n+]([C@@H]2O[C@H](COP(=O)([O-])OP(=O)([O-])OC[C@H]3O[C@@H](n4cnc5c(N)ncnc54)[C@H](O)[C@@H]3O)[C@@H](O)[C@H]2O)c1
Reaction SMILES (left to right): CCCCC/C=C/C(=O)SCCNC(=O)CCNC(=O)[C@H](O)C(C)(C)COP(=O)([O-])OP(=O)([O-])OC[C@H]1O[C@@H](N2C=NC3=C2N=CN=C3N)[C@H](O)[C@@H]1OP(=O)([O-])[O-].NC(=O)C1=CN([C@@H]2O[C@H](COP(=O)([O-])OP(=O)([O-])OC[C@H]3O[C@@H](N4C=NC5=C4N=CN=C5N)[C@H](O)[C@@H]3O)[C@@H](O)[C@H]2O)C=CC1.[H+]>>CCCCCCCC(=O)SCCNC(=O)CCNC(=O)[C@H](O)C(C)(C)COP(=O)([O-])OP(=O)([O-])OC[C@H]1O[C@@H](N2C=NC3=C2N=CN=C3N)[C@H](O)[C@@H]1OP(=O)([O-])[O-].NC(=O)C1=CC=C[N+]([C@@H]2O[C@H](COP(=O)([O-])OP(=O)([O-])OC[C@H]3O[C@@H](N4C=NC5=C4N=CN=C5N)[C@H](O)[C@@H]3O)[C@@H](O)[C@H]2O)=C1
Status: approved, chemically balanced.
Gene Ontology function: GO:0050343 trans-2-enoyl-CoA reductase (NADH) activity
Specific form of: a 2,3-saturated acyl-CoA + NAD(+) = a (2E)-enoyl-CoA + NADH + H(+) (RHEA:18177)

Enzymes curated in Swiss-Prot (2 proteins, 2 organisms):
- Mycobacterium tuberculosis (strain ATCC 25618 / H37Rv): inhA, Enoyl-[acyl-carrier-protein] reductase [NADH] (P9WGR1; physiological direction left-to-right; experimental; PMID:20864541, PMID:22987724, PMID:7599116)
- Mycolicibacterium smegmatis (strain ATCC 700084 / mc(2)155) (Mycobacterium smegmatis): inhA, Enoyl-[acyl-carrier-protein] reductase [NADH] (P42829; physiological direction left-to-right; experimental; PMID:10869086)

Literature: PMID:20864541, PMID:7599116
